5-pyridoxate,NADPH:oxygen oxidoreductase (ring-opening)
KEGG reaction R04570

Equation
3-Hydroxy-4-hydroxymethyl-2-methylpyridine-5-carboxylate + Oxygen + NADPH + H+ <=> 2-(Hydroxymethyl)-3-(acetamidomethylene)succinate + NADP+

Compounds
  NADPH (C00005, C21H30N7O17P3)
  NADP+ (C00006, C21H29N7O17P3)
  Oxygen (C00007, O2)
  H+ (C00080, H)
  2-(Hydroxymethyl)-3-(acetamidomethylene)succinate (C04690, C8H11NO6)
  3-Hydroxy-4-hydroxymethyl-2-methylpyridine-5-carboxylate (C04773, C8H9NO4)

Substrate-product pairs
  NADPH / NADP+ (RC00001)
  2-(Hydroxymethyl)-3-(acetamidomethylene)succinate / 3-Hydroxy-4-hydroxymethyl-2-methylpyridine-5-carboxylate (RC01178)

Pathways
  Vitamin B6 metabolism (map00750)

Enzymes
  5-pyridoxate monooxygenase (EC 1.14.13.241)

Cross-references
  RHEA: 11155
